# CD3E
Organism: Homo sapiens

Complexes listed under this subunit:
CD3E x2 [PDB; PDB:8f0l]
CD3E, EPS8L1 [PDB; PDB:2rol]
CD3E x6, SYK x6 [PDB; PDB:1a81]
CD3D x2, CD3E x2 [PDB; PDB:1xiw]
CD4, CD3D, CD3E, CD3G, CD247 [KEGG-MEDICUS]
CD3D, CD3E x2, CD3G, CD247 x2, Q6PJ56 [PDB; PDB:8za6]
Cd3g-Cd3e complex: CD3E, CD3G [Compleat; PMID 9218590]
TRGV5, TRDC, CD3D, CD3E x2, CD3G, CD247 x2 [PDB; PDB:8wxe]
CD3: CD3D, CD3E x2, CD3G, CD247 x2 [Compleat, PDB, SIGNOR; PMID 9218590; PDB:9cq4, PDB:8es7]
TRDC, CD3D, CD3E x2, CD3G, TRGC1, CD247 x2 [PDB; PDB:8yc0, PDB:9ci8, PDB:8jc0, PDB:9cia, PDB:8wy0, PDB:8jcb]
Gamma-delta T cell receptor complex, TRGC1 variant: TRDC, CD3E, CD3G, TRGC1, CD247 [ComplexPortal; PMID 30976362, 14755292, 16418397, 28920588, 23348415, 31461748]
Gamma-delta T cell receptor complex, TRGC2 variant: TRDC, TRGC2, CD3E, CD3G, CD247 [ComplexPortal; PMID 30976362, 14755292, 16418397, 28920588, 23348415, 31461748]
T cell receptor complex: BCL10, CD4, CD8A, CD3D, CD3E, CD3G, CD8B, CD247, ZAP70, SYK, TRAT1, CARD11 [Compleat; PMID 12154360, 8176201, 11131152, 8512039, 11390434, 9485181]